A compound

Properties
  Formula: C9H15N4O8P
  Exact mass: 338.0628
  Mol weight: 338.21

Reactions
  this compound + Diphosphate <=> 5-Amino-4-imidazolecarboxyamide + 5-Phospho-alpha-D-ribose 1-diphosphate (R04378, EC 2.4.2.7)
  N-(5'-Phospho-D-1'-ribulosylformimino)-5-amino-1-(5''-phospho-D-ribosyl)-4-imidazolecarboxamide + L-Glutamine <=> D-erythro-1-(Imidazol-4-yl)glycerol 3-phosphate + this compound + L-Glutamate (R04558, EC 4.3.2.10)
  1-(5'-Phosphoribosyl)-5-amino-4-(N-succinocarboxamide)-imidazole <=> Fumarate + this compound (R04559, EC 4.3.2.2)
  10-Formyltetrahydrofolate + this compound <=> Tetrahydrofolate + 1-(5'-Phosphoribosyl)-5-formamido-4-imidazolecarboxamide (R04560, EC 2.1.2.3)
  Formate + ATP + this compound <=> ADP + Orthophosphate + 1-(5'-Phosphoribosyl)-5-formamido-4-imidazolecarboxamide (R06975, EC 6.3.4.23)
  N-(5'-Phospho-D-1'-ribulosylformimino)-5-amino-1-(5''-phospho-D-ribosyl)-4-imidazolecarboxamide + Ammonia <=> this compound + D-erythro-1-(Imidazol-4-yl)glycerol 3-phosphate + H2O (R12152, EC 4.3.2.10)

Pathways
  Purine metabolism (map00230)
  Histidine metabolism (map00340)
  Biosynthesis of plant secondary metabolites (map01060)
  Biosynthesis of alkaloids derived from histidine and purine (map01065)
  Metabolic pathways (map01100)
  Biosynthesis of secondary metabolites (map01110)
  AMPK signaling pathway (map04152)

Modules
  De novo purine biosynthesis, PRPP + glutamine => IMP (M00048)

The compound described above: 1-(5'-Phosphoribosyl)-5-amino-4-imidazolecarboxamide
KEGG compound C04677
Also called: 5'-Phosphoribosyl-5-amino-4-imidazolecarboxamide; 5'-Phospho-ribosyl-5-amino-4-imidazole carboxamide; AICAR; 5-Aminoimidazole-4-carboxamide ribotide; 5-Phosphoribosyl-4-carbamoyl-5-aminoimidazole; 5-Amino-1-(5-phospho-D-ribosyl)imidazole-4-carboxamide; 5-Amino-1-(5-phospho-beta-D-ribosyl)imidazole-4-carboxamide

Cross-references
  CAS: 3031-94-5
  PubChem: 7258
  ChEBI: 18406
  KNApSAcK: C00007383
  PDB-CCD: AMZ[PDBj]
  J-GLOBAL: J7.665A
